MNXR119172: protein-N(pi)-phosphohistidine--D-fructose phosphotransferase

Reaction: keto-D-fructose 1-phosphate [side 1] + an [HPr]-L-histidine [side 1] = keto-D-fructose [side 2] + an [HPr protein]-Npi-phospho-L-histidine [side 1] + 2 H(+) [side 1]
Mass and charge balanced. Transport between compartments.
Compounds:
- keto-D-fructose 1-phosphate (MNXM1102054; chebi:18105), C6H13O9P, charge 0, SMILES O=C(COP(=O)(O)O)[C@@H](O)[C@H](O)[C@H](O)CO
- an [HPr]-L-histidine (MNXM162244; metacycM:Hpr-Histidine), C6H7N3O*2, charge 0, SMILES [*]N[C@@H](CC1=CNC=N1)C([*])=O
- keto-D-fructose (MNXM1363863; chebi:48095), C6H12O6, charge 0, SMILES O=C(CO)[C@@H](O)[C@H](O)[C@H](O)CO
- an [HPr protein]-Npi-phospho-L-histidine (MNXM162243; metacycM:Hpr-pi-phospho-L-histidines), C6H6N3O4P*2, charge -2, SMILES [*]N[C@@H](CC1=CN=CN1P(=O)([O-])[O-])C([*])=O
- H(+) (MNXM1; mnx:PROTON), H, charge 1, SMILES [H+]
EC numbers: 2.7.1.202 (protein-N(pi)-phosphohistidine--D-fructose phosphotransferase)

The same reaction in each source database:
- MetaCyc RXN-15150: an [HPr protein]-Npi-phospho-L-histidine [inside] + keto-D-fructose [outside] => keto-D-fructose 1-phosphate [inside] + an [HPr]-L-histidine [inside]
